Protein lipoylation via exogenous pathway in Mycoplasmoides pneumoniae (strain ATCC 29342 / M129 / Subtype 1) (Mycoplasma pneumoniae)

Class: Protein modification

Sub-pathway: protein N(6)-(lipoyl)lysine from lipoate
Step 1 of 2: Probable lipoate-protein ligase A, gene lplA (MPN_389), UniProt P75394, EC 6.3.1.20
  L-lysyl-[lipoyl-carrier protein] + (R)-lipoate + ATP = N(6)-[(R)-lipoyl]-L-lysyl-[lipoyl-carrier protein] + AMP + diphosphate + H(+) [RHEA:49288]
  Location: Cytoplasm
  Function: Catalyzes both the ATP-dependent activation of exogenously supplied lipoate to lipoyl-AMP and the transfer of the activated lipoyl onto the lipoyl domains of lipoate-dependent enzymes.
Step 2 of 2: Probable lipoate-protein ligase A, gene lplA (MPN_389), UniProt P75394, EC 6.3.1.20
  L-lysyl-[lipoyl-carrier protein] + (R)-lipoate + ATP = N(6)-[(R)-lipoyl]-L-lysyl-[lipoyl-carrier protein] + AMP + diphosphate + H(+) [RHEA:49288]
  Location: Cytoplasm
